lysine/arginine leucyltransferase
Rhea reaction RHEA:43632 (part 2 of 2)

Enzyme classification: EC 2.3.2.6, lysine/arginine leucyltransferase
Equation: L-phenylalanyl-tRNA(Phe) + an N-terminal L-alpha-aminoacyl-[protein] = an N-terminal L-phenylalanyl-L-alpha-aminoacyl-[protein] + tRNA(Phe)
Left side:
- L-phenylalanyl-tRNA(Phe): GENERIC:9699; reactive part 3'-(L-phenylalanyl)adenylyl group (CHEBI:78531)
- an N-terminal L-alpha-aminoacyl-[protein]: GENERIC:10636; reactive part N-terminal L-alpha-amino-acid residue (CHEBI:78597)
Right side:
- an N-terminal L-phenylalanyl-L-alpha-aminoacyl-[protein]: GENERIC:10637; reactive part N-terminal L-phenylalanyl-L-alpha-amino acid residue (CHEBI:83561)
- tRNA(Phe): GENERIC:9668; reactive part AMP 3'-end residue (CHEBI:78442)
Reaction SMILES (left to right): *P(=O)([O-])OC[C@H]1O[C@@H](N2C=NC3=C2N=CN=C3N)[C@H](O)[C@@H]1OC(=O)[C@@H](N)CC1=CC=CC=C1.*C(=O)[C@H](*)[NH3+]>>*C(=O)[C@H](*)NC(=O)[C@@H]([NH3+])CC1=CC=CC=C1.*P(=O)([O-])OC[C@H]1O[C@@H](N2C=NC3=C(N)N=CN=C32)[C@H](O)[C@@H]1O
Status: approved, chemically balanced.

- Neisseria meningitidis serogroup C / serotype 2a (strain ATCC 700532 / DSM 15464 / FAM18): aat, Leucyl/phenylalanyl-tRNA--protein transferase (A1KRN6; by sequence model)
- Nitratidesulfovibrio vulgaris (strain ATCC 29579 / DSM 644 / CCUG 34227 / NCIMB 8303 / VKM B-1760 / Hildenborough) (Desulfovibrio vulgaris): aat, Leucyl/phenylalanyl-tRNA--protein transferase (Q72BN2; by sequence model)
- Nitratidesulfovibrio vulgaris (strain DP4) (Desulfovibrio vulgaris): aat, Leucyl/phenylalanyl-tRNA--protein transferase (A1VDN2; by sequence model)
- Nitrobacter hamburgensis (strain DSM 10229 / NCIMB 13809 / X14): aat, Leucyl/phenylalanyl-tRNA--protein transferase (Q1QLB2; by sequence model)
- Nitrobacter winogradskyi (strain ATCC 25391 / DSM 10237 / CIP 104748 / NCIMB 11846 / Nb-255): aat, Leucyl/phenylalanyl-tRNA--protein transferase (Q3SRS3; by sequence model)
- Nitrosococcus oceani (strain ATCC 19707 / BCRC 17464 / JCM 30415 / NCIMB 11848 / C-107): aat, Leucyl/phenylalanyl-tRNA--protein transferase (Q3J7Z7; by sequence model)
- Nitrosomonas europaea (strain ATCC 19718 / CIP 103999 / KCTC 2705 / NBRC 14298): aat, Leucyl/phenylalanyl-tRNA--protein transferase (Q82ST5; by sequence model)
- Nitrosomonas eutropha (strain DSM 101675 / C91 / Nm57): aat, Leucyl/phenylalanyl-tRNA--protein transferase (Q0AIB2; by sequence model)
- Nitrosospira multiformis (strain ATCC 25196 / NCIMB 11849 / C 71): aat, Leucyl/phenylalanyl-tRNA--protein transferase (Q2Y5H5; by sequence model)
- Nostoc punctiforme (strain ATCC 29133 / PCC 73102): aat, Leucyl/phenylalanyl-tRNA--protein transferase (B2J6L3; by sequence model)
- Nostoc sp. (strain PCC 7120 / SAG 25.82 / UTEX 2576): aat, Leucyl/phenylalanyl-tRNA--protein transferase (Q8YQ68; by sequence model)
- Novosphingobium aromaticivorans (strain ATCC 700278 / DSM 12444 / CCUG 56034 / CIP 105152 / NBRC 16084 / F199): aat, Leucyl/phenylalanyl-tRNA--protein transferase (Q2GA52; by sequence model)
- Oleidesulfovibrio alaskensis (strain ATCC BAA-1058 / DSM 17464 / G20) (Desulfovibrio alaskensis): aat, Leucyl/phenylalanyl-tRNA--protein transferase (Q30ZK1; by sequence model)
- Paraburkholderia phymatum (strain DSM 17167 / CIP 108236 / LMG 21445 / STM815) (Burkholderia phymatum): aat, Leucyl/phenylalanyl-tRNA--protein transferase (B2JKL7; by sequence model)
- Paraburkholderia phytofirmans (strain DSM 17436 / LMG 22146 / PsJN) (Burkholderia phytofirmans): aat, Leucyl/phenylalanyl-tRNA--protein transferase (B2T3H9; by sequence model)
- Paraburkholderia xenovorans (strain LB400): aat, Leucyl/phenylalanyl-tRNA--protein transferase (Q13ZM1; by sequence model)
- Paracoccus denitrificans (strain Pd 1222): aat, Leucyl/phenylalanyl-tRNA--protein transferase (A1B1I1; by sequence model)
- Paramagnetospirillum magneticum (strain ATCC 700264 / AMB-1) (Magnetospirillum magneticum): aat, Leucyl/phenylalanyl-tRNA--protein transferase (Q2W3N1; by sequence model)
- Pectobacterium atrosepticum (strain SCRI 1043 / ATCC BAA-672) (Erwinia carotovora subsp. atroseptica): aat, Leucyl/phenylalanyl-tRNA--protein transferase (Q6D3U2; by sequence model)
- Pectobacterium carotovorum subsp. carotovorum (strain PC1): aat, Leucyl/phenylalanyl-tRNA--protein transferase (C6DF46; by sequence model)
- Pelodictyon phaeoclathratiforme (strain DSM 5477 / BU-1): aat, Leucyl/phenylalanyl-tRNA--protein transferase (B4SDP5; by sequence model)
- Phenylobacterium zucineum (strain HLK1): aat, Leucyl/phenylalanyl-tRNA--protein transferase (B4RCS6; by sequence model)
- Photobacterium profundum (strain SS9): aat, Leucyl/phenylalanyl-tRNA--protein transferase (Q6LT10; by sequence model)
- Photorhabdus laumondii subsp. laumondii (strain DSM 15139 / CIP 105565 / TT01) (Photorhabdus luminescens subsp. laumondii): aat, Leucyl/phenylalanyl-tRNA--protein transferase (Q7N6F5; by sequence model)
- Polaromonas sp. (strain JS666 / ATCC BAA-500): aat, Leucyl/phenylalanyl-tRNA--protein transferase (Q12B43; by sequence model)
- Prosthecochloris aestuarii (strain DSM 271 / SK 413): aat, Leucyl/phenylalanyl-tRNA--protein transferase (B4S3F9; by sequence model)
- Proteus mirabilis (strain HI4320): aat, Leucyl/phenylalanyl-tRNA--protein transferase (B4EV85; by sequence model)
- Pseudoalteromonas atlantica (strain T6c / ATCC BAA-1087): aat, Leucyl/phenylalanyl-tRNA--protein transferase (Q15TA1; by sequence model)
- Pseudoalteromonas translucida (strain TAC 125): aat, Leucyl/phenylalanyl-tRNA--protein transferase (Q3IH36; by sequence model)
- Pseudomonas aeruginosa (strain ATCC 15692 / DSM 22644 / CIP 104116 / JCM 14847 / LMG 12228 / 1C / PRS 101 / PAO1): aat, Leucyl/phenylalanyl-tRNA--protein transferase (Q9I0M1; by sequence model)
- Pseudomonas aeruginosa (strain LESB58): aat, Leucyl/phenylalanyl-tRNA--protein transferase (B7UV24; by sequence model)
- Pseudomonas aeruginosa (strain UCBPP-PA14): aat, Leucyl/phenylalanyl-tRNA--protein transferase (Q02NA9; by sequence model)
- Pseudomonas entomophila (strain DSM 28517 / CCUG 61470 / CECT 7985 / L48): aat, Leucyl/phenylalanyl-tRNA--protein transferase (Q1IBD5; by sequence model)
- Pseudomonas fluorescens (strain ATCC BAA-477 / NRRL B-23932 / Pf-5): aat, Leucyl/phenylalanyl-tRNA--protein transferase (Q4K9V1; by sequence model)
- Pseudomonas fluorescens (strain Pf0-1): aat, Leucyl/phenylalanyl-tRNA--protein transferase (Q3KA79; by sequence model)
- Pseudomonas fluorescens (strain SBW25): aat, Leucyl/phenylalanyl-tRNA--protein transferase (C3JY59; by sequence model)
- Pseudomonas paraeruginosa (strain DSM 24068 / PA7) (Pseudomonas aeruginosa (strain PA7)): aat, Leucyl/phenylalanyl-tRNA--protein transferase (A6V4G9; by sequence model)
- Pseudomonas putida (strain ATCC 47054 / DSM 6125 / CFBP 8728 / NCIMB 11950 / KT2440): aat, Leucyl/phenylalanyl-tRNA--protein transferase (Q88FS7; by sequence model)
- Pseudomonas putida (strain ATCC 700007 / DSM 6899 / JCM 31910 / BCRC 17059 / LMG 24140 / F1): aat, Leucyl/phenylalanyl-tRNA--protein transferase (A5W1H1; by sequence model)
- Pseudomonas putida (strain GB-1): aat, Leucyl/phenylalanyl-tRNA--protein transferase (B0KLX3; by sequence model)
- Pseudomonas putida (strain W619): aat, Leucyl/phenylalanyl-tRNA--protein transferase (B1JBE5; by sequence model)
- Pseudomonas savastanoi pv. phaseolicola (strain 1448A / Race 6) (Pseudomonas syringae pv. phaseolicola (strain 1448A / Race 6)): aat, Leucyl/phenylalanyl-tRNA--protein transferase (Q48H69; by sequence model)
- Pseudomonas syringae pv. syringae (strain B728a): aat, Leucyl/phenylalanyl-tRNA--protein transferase (Q4ZRL0; by sequence model)
- Pseudomonas syringae pv. tomato (strain ATCC BAA-871 / DC3000): aat, Leucyl/phenylalanyl-tRNA--protein transferase (Q87ZS4; by sequence model)
- Psychrobacter arcticus (strain DSM 17307 / VKM B-2377 / 273-4): aat, Leucyl/phenylalanyl-tRNA--protein transferase (Q4FUQ3; by sequence model)
- Psychrobacter cryohalolentis (strain ATCC BAA-1226 / DSM 17306 / VKM B-2378 / K5): aat, Leucyl/phenylalanyl-tRNA--protein transferase (Q1QDP2; by sequence model)
- Psychromonas ingrahamii (strain DSM 17664 / CCUG 51855 / 37): aat, Leucyl/phenylalanyl-tRNA--protein transferase (A1SWY4; by sequence model)
- Ralstonia nicotianae (strain ATCC BAA-1114 / GMI1000) (Ralstonia solanacearum): aat, Leucyl/phenylalanyl-tRNA--protein transferase (Q8XYY9; by sequence model)
- Ralstonia pickettii (strain 12J): aat, Leucyl/phenylalanyl-tRNA--protein transferase (B2UFW4; by sequence model)
- Rhizobium etli (strain ATCC 51251 / DSM 11541 / JCM 21823 / NBRC 15573 / CFN 42): aat, Leucyl/phenylalanyl-tRNA--protein transferase (Q2K927; by sequence model)
- Rhizobium etli (strain CIAT 652): aat, Leucyl/phenylalanyl-tRNA--protein transferase (B3PXY4; by sequence model)
- Rhizobium johnstonii (strain DSM 114642 / LMG 32736 / 3841) (Rhizobium leguminosarum bv. viciae): aat, Leucyl/phenylalanyl-tRNA--protein transferase (Q1MHI4; by sequence model)
- Rhizobium leguminosarum bv. trifolii (strain WSM2304): aat, Leucyl/phenylalanyl-tRNA--protein transferase (B5ZMK3; by sequence model)
- Rhizobium meliloti (strain 1021) (Ensifer meliloti) (Sinorhizobium meliloti): aat, Leucyl/phenylalanyl-tRNA--protein transferase (Q92QK2; by sequence model)
- Rhizobium rhizogenes (strain K84 / ATCC BAA-868) (Agrobacterium radiobacter): aat, Leucyl/phenylalanyl-tRNA--protein transferase (B9JDP1; by sequence model)
- Rhizorhabdus wittichii (strain DSM 6014 / CCUG 31198 / JCM 15750 / NBRC 105917 / EY 4224 / RW1) (Sphingomonas wittichii): aat, Leucyl/phenylalanyl-tRNA--protein transferase (A5V9E5; by sequence model)
- Rhodopseudomonas palustris (strain ATCC BAA-98 / CGA009): aat, Leucyl/phenylalanyl-tRNA--protein transferase (Q6N734; by sequence model)
- Rhodopseudomonas palustris (strain BisA53): aat, Leucyl/phenylalanyl-tRNA--protein transferase (Q07MA3; by sequence model)
- Rhodopseudomonas palustris (strain BisB18): aat1, Leucyl/phenylalanyl-tRNA--protein transferase (Q213K6; by sequence model)
- Rhodopseudomonas palustris (strain BisB5): aat, Leucyl/phenylalanyl-tRNA--protein transferase (Q137T4; by sequence model)
- Rhodopseudomonas palustris (strain HaA2): aat, Leucyl/phenylalanyl-tRNA--protein transferase (Q2IVN3; by sequence model)
- Rhodopseudomonas palustris (strain TIE-1): aat, Leucyl/phenylalanyl-tRNA--protein transferase (B3QH27; by sequence model)
- Rhodospirillum rubrum (strain ATCC 11170 / ATH 1.1.1 / DSM 467 / LMG 4362 / NCIMB 8255 / S1): aat, Leucyl/phenylalanyl-tRNA--protein transferase (Q2RRK9; by sequence model)
- Roseobacter denitrificans (strain ATCC 33942 / OCh 114) (Erythrobacter sp. (strain OCh 114)) (Roseobacter denitrificans): aat, Leucyl/phenylalanyl-tRNA--protein transferase (Q165G5; by sequence model)
- Rubrobacter xylanophilus (strain DSM 9941 / JCM 11954 / NBRC 16129 / PRD-1): aat, Leucyl/phenylalanyl-tRNA--protein transferase (Q1AX36; by sequence model)
- Ruegeria pomeroyi (strain ATCC 700808 / DSM 15171 / DSS-3) (Silicibacter pomeroyi): aat, Leucyl/phenylalanyl-tRNA--protein transferase (Q5LUP4; by sequence model)
- Ruegeria sp. (strain TM1040) (Silicibacter sp.): aat, Leucyl/phenylalanyl-tRNA--protein transferase (Q1GGG4; by sequence model)
- Saccharophagus degradans (strain 2-40 / ATCC 43961 / DSM 17024): aat, Leucyl/phenylalanyl-tRNA--protein transferase (Q21K28; by sequence model)
- Salinibacter ruber (strain DSM 13855 / M31): aat, Leucyl/phenylalanyl-tRNA--protein transferase (Q2S4B9; by sequence model)
- Salmonella agona (strain SL483): aat, Leucyl/phenylalanyl-tRNA--protein transferase (B5F138; by sequence model)
- Salmonella arizonae (strain ATCC BAA-731 / CDC346-86 / RSK2980): aat, Leucyl/phenylalanyl-tRNA--protein transferase (A9MHZ9; by sequence model)
- Salmonella choleraesuis (strain SC-B67): aat, Leucyl/phenylalanyl-tRNA--protein transferase (Q57R46; by sequence model)
- Salmonella dublin (strain CT_02021853): aat, Leucyl/phenylalanyl-tRNA--protein transferase (B5FQ28; by sequence model)
- Salmonella enteritidis PT4 (strain P125109): aat, Leucyl/phenylalanyl-tRNA--protein transferase (B5QYN6; by sequence model)
- Salmonella gallinarum (strain 287/91 / NCTC 13346): aat, Leucyl/phenylalanyl-tRNA--protein transferase (B5R8H3; by sequence model)
- Salmonella heidelberg (strain SL476): aat, Leucyl/phenylalanyl-tRNA--protein transferase (B4TD16; by sequence model)
- Salmonella newport (strain SL254): aat, Leucyl/phenylalanyl-tRNA--protein transferase (B4T119; by sequence model)
- Salmonella paratyphi A (strain AKU_12601): aat, Leucyl/phenylalanyl-tRNA--protein transferase (B5BBS0; by sequence model)
- Salmonella paratyphi A (strain ATCC 9150 / SARB42): aat, Leucyl/phenylalanyl-tRNA--protein transferase (Q5PGJ6; by sequence model)
- Salmonella paratyphi B (strain ATCC BAA-1250 / SPB7): aat, Leucyl/phenylalanyl-tRNA--protein transferase (A9N7Y5; by sequence model)
- Salmonella paratyphi C (strain RKS4594): aat, Leucyl/phenylalanyl-tRNA--protein transferase (C0PXS2; by sequence model)
- Salmonella schwarzengrund (strain CVM19633): aat, Leucyl/phenylalanyl-tRNA--protein transferase (B4TRR7; by sequence model)
- Salmonella typhi: aat, Leucyl/phenylalanyl-tRNA--protein transferase (P67614; by sequence model)
- Salmonella typhimurium (strain LT2 / SGSC1412 / ATCC 700720): aat, Leucyl/phenylalanyl-tRNA--protein transferase (P67613; by sequence model)
- Serratia proteamaculans (strain 568): aat, Leucyl/phenylalanyl-tRNA--protein transferase (A8GCE0; by sequence model)
- Shewanella amazonensis (strain ATCC BAA-1098 / SB2B): aat, Leucyl/phenylalanyl-tRNA--protein transferase (A1S7A2; by sequence model)
- Shewanella baltica (strain OS155 / ATCC BAA-1091): aat, Leucyl/phenylalanyl-tRNA--protein transferase (A3D5E9; by sequence model)
- Shewanella baltica (strain OS185): aat, Leucyl/phenylalanyl-tRNA--protein transferase (A6WP60; by sequence model)
- Shewanella baltica (strain OS195): aat, Leucyl/phenylalanyl-tRNA--protein transferase (A9L4G0; by sequence model)
- Shewanella baltica (strain OS223): aat, Leucyl/phenylalanyl-tRNA--protein transferase (B8E954; by sequence model)
- Shewanella denitrificans (strain OS217 / ATCC BAA-1090 / DSM 15013): aat, Leucyl/phenylalanyl-tRNA--protein transferase (Q12N55; by sequence model)
- Shewanella frigidimarina (strain NCIMB 400): aat, Leucyl/phenylalanyl-tRNA--protein transferase (Q081G8; by sequence model)
- Shewanella halifaxensis (strain HAW-EB4): aat, Leucyl/phenylalanyl-tRNA--protein transferase (B0TQ11; by sequence model)
- Shewanella loihica (strain ATCC BAA-1088 / PV-4): aat, Leucyl/phenylalanyl-tRNA--protein transferase (A3QD88; by sequence model)
- Shewanella oneidensis (strain ATCC 700550 / JCM 31522 / CIP 106686 / LMG 19005 / NCIMB 14063 / MR-1): aat, Leucyl/phenylalanyl-tRNA--protein transferase (Q8EDW8; by sequence model)
- Shewanella pealeana (strain ATCC 700345 / ANG-SQ1): aat, Leucyl/phenylalanyl-tRNA--protein transferase (A8H5L2; by sequence model)
- Shewanella piezotolerans (strain WP3 / JCM 13877): aat, Leucyl/phenylalanyl-tRNA--protein transferase (B8CLI5; by sequence model)
- Shewanella putrefaciens (strain CN-32 / ATCC BAA-453): aat, Leucyl/phenylalanyl-tRNA--protein transferase (A4Y7L2; by sequence model)
- Shewanella sediminis (strain HAW-EB3): aat, Leucyl/phenylalanyl-tRNA--protein transferase (A8FUH7; by sequence model)
- Shewanella sp. (strain ANA-3): aat, Leucyl/phenylalanyl-tRNA--protein transferase (A0KW20; by sequence model)
- Shewanella sp. (strain MR-4): aat, Leucyl/phenylalanyl-tRNA--protein transferase (Q0HJP0; by sequence model)
- Shewanella sp. (strain MR-7): aat, Leucyl/phenylalanyl-tRNA--protein transferase (Q0HVY6; by sequence model)
- Shewanella sp. (strain W3-18-1): aat, Leucyl/phenylalanyl-tRNA--protein transferase (A1RIX6; by sequence model)
- Shewanella woodyi (strain ATCC 51908 / MS32): aat, Leucyl/phenylalanyl-tRNA--protein transferase (B1KIC1; by sequence model)
- Shigella boydii serotype 18 (strain CDC 3083-94 / BS512): aat, Leucyl/phenylalanyl-tRNA--protein transferase (B2TUJ4; by sequence model)
- Shigella boydii serotype 4 (strain Sb227): aat, Leucyl/phenylalanyl-tRNA--protein transferase (Q323L8; by sequence model)
- Shigella dysenteriae serotype 1 (strain Sd197): aat, Leucyl/phenylalanyl-tRNA--protein transferase (Q32E04; by sequence model)
- Shigella flexneri: aat, Leucyl/phenylalanyl-tRNA--protein transferase (P0A8P2)
- Shigella flexneri serotype 5b (strain 8401): aat, Leucyl/phenylalanyl-tRNA--protein transferase (Q0T8P1; by sequence model)
- Shigella sonnei (strain Ss046): aat, Leucyl/phenylalanyl-tRNA--protein transferase (Q3Z3N5; by sequence model)
- Sinorhizobium fredii (strain NBRC 101917 / NGR234): aat, Leucyl/phenylalanyl-tRNA--protein transferase (C3MAB3; by sequence model)
- Sinorhizobium medicae (strain WSM419) (Ensifer medicae): aat, Leucyl/phenylalanyl-tRNA--protein transferase (A6U825; by sequence model)
- Solidesulfovibrio magneticus (strain ATCC 700980 / DSM 13731 / RS-1) (Desulfovibrio magneticus): aat, Leucyl/phenylalanyl-tRNA--protein transferase (C4XT58; by sequence model)
- Stutzerimonas stutzeri (strain A1501) (Pseudomonas stutzeri): aat, Leucyl/phenylalanyl-tRNA--protein transferase (A4VLV3; by sequence model)
- Sulfurimonas denitrificans (strain ATCC 33889 / DSM 1251) (Thiomicrospira denitrificans (strain ATCC 33889 / DSM 1251)): aat, Leucyl/phenylalanyl-tRNA--protein transferase (Q30TE4; by sequence model)
- Synechococcus sp. (strain JA-2-3B'a(2-13)) (Cyanobacteria bacterium Yellowstone B-Prime): aat, Leucyl/phenylalanyl-tRNA--protein transferase (Q2JMZ3; by sequence model)
- Synechococcus sp. (strain JA-3-3Ab) (Cyanobacteria bacterium Yellowstone A-Prime): aat, Leucyl/phenylalanyl-tRNA--protein transferase (Q2JWL1; by sequence model)
- Synechocystis sp. (strain ATCC 27184 / PCC 6803 / Kazusa): aat, Leucyl/phenylalanyl-tRNA--protein transferase (P73571; by sequence model)
- Syntrophobacter fumaroxidans (strain DSM 10017 / MPOB): aat, Leucyl/phenylalanyl-tRNA--protein transferase (A0LE95; by sequence model)
- Syntrophotalea carbinolica (strain DSM 2380 / NBRC 103641 / GraBd1) (Pelobacter carbinolicus): aat, Leucyl/phenylalanyl-tRNA--protein transferase (Q3A2A9; by sequence model)
- Syntrophus aciditrophicus (strain SB): aat, Leucyl/phenylalanyl-tRNA--protein transferase (Q2LQL0; by sequence model)
- Teredinibacter turnerae (strain ATCC 39867 / T7901): aat, Leucyl/phenylalanyl-tRNA--protein transferase (C5BIJ8; by sequence model)
- Thermodesulfovibrio yellowstonii (strain ATCC 51303 / DSM 11347 / YP87): aat, Leucyl/phenylalanyl-tRNA--protein transferase (B5YGC5; by sequence model)
- Thermosynechococcus vestitus (strain NIES-2133 / IAM M-273 / BP-1): aat, Leucyl/phenylalanyl-tRNA--protein transferase (Q8DKJ8; by sequence model)
- Thiobacillus denitrificans (strain ATCC 25259 / T1): aat, Leucyl/phenylalanyl-tRNA--protein transferase (Q3SH93; by sequence model)
- Tolumonas auensis (strain DSM 9187 / NBRC 110442 / TA 4): aat, Leucyl/phenylalanyl-tRNA--protein transferase (C4L944; by sequence model)
- Trichormus variabilis (strain ATCC 29413 / PCC 7937) (Anabaena variabilis): aat, Leucyl/phenylalanyl-tRNA--protein transferase (Q3MCD0; by sequence model)
- Vibrio atlanticus (strain LGP32) (Vibrio splendidus (strain Mel32)): aat, Leucyl/phenylalanyl-tRNA--protein transferase (B7VM36; by sequence model)
- Vibrio campbellii (strain ATCC BAA-1116): aat, Leucyl/phenylalanyl-tRNA--protein transferase (A7N1L9; by sequence model)
- Vibrio cholerae serotype O1 (strain ATCC 39315 / El Tor Inaba N16961): aat, Leucyl/phenylalanyl-tRNA--protein transferase (Q9KRA7; by sequence model)
- Vibrio cholerae serotype O1 (strain ATCC 39541 / Classical Ogawa 395 / O395): aat, Leucyl/phenylalanyl-tRNA--protein transferase (A5F7F1; by sequence model)
- Vibrio cholerae serotype O1 (strain M66-2): aat, Leucyl/phenylalanyl-tRNA--protein transferase (C3LN57; by sequence model)
- Vibrio parahaemolyticus serotype O3:K6 (strain RIMD 2210633): aat, Leucyl/phenylalanyl-tRNA--protein transferase (Q87QY1; by sequence model)
- Vibrio vulnificus (strain CMCP6): aat, Leucyl/phenylalanyl-tRNA--protein transferase (Q1RS89)
- Wolinella succinogenes (strain ATCC 29543 / DSM 1740 / CCUG 13145 / JCM 31913 / LMG 7466 / NCTC 11488 / FDC 602W) (Vibrio succinogenes): aat, Leucyl/phenylalanyl-tRNA--protein transferase (Q7MAC4; by sequence model)
- Xanthomonas campestris pv. campestris (strain 8004): aat, Leucyl/phenylalanyl-tRNA--protein transferase (Q4UUK2; by sequence model)
- Xanthomonas campestris pv. campestris (strain ATCC 33913 / DSM 3586 / NCPPB 528 / LMG 568 / P 25): aat, Leucyl/phenylalanyl-tRNA--protein transferase (Q8P996; by sequence model)
- Xanthomonas campestris pv. campestris (strain B100): aat, Leucyl/phenylalanyl-tRNA--protein transferase (B0RT37; by sequence model)
- Xanthomonas citri pv. citri (strain 306): aat, Leucyl/phenylalanyl-tRNA--protein transferase (Q8PL03; by sequence model)
- Xanthomonas euvesicatoria pv. vesicatoria (strain 85-10) (Xanthomonas campestris pv. vesicatoria): aat, Leucyl/phenylalanyl-tRNA--protein transferase (Q3BTY0; by sequence model)
- Xanthomonas oryzae pv. oryzae (strain KACC10331 / KXO85): aat, Leucyl/phenylalanyl-tRNA--protein transferase (Q5GZR6; by sequence model)
- Xanthomonas oryzae pv. oryzae (strain MAFF 311018): aat, Leucyl/phenylalanyl-tRNA--protein transferase (Q2P2R2; by sequence model)
- Xylella fastidiosa (strain 9a5c): aat, Leucyl/phenylalanyl-tRNA--protein transferase (Q9PDD3; by sequence model)
- Xylella fastidiosa (strain M12): aat, Leucyl/phenylalanyl-tRNA--protein transferase (B0U6R3; by sequence model)
- Xylella fastidiosa (strain M23): aat, Leucyl/phenylalanyl-tRNA--protein transferase (B2I9Y3; by sequence model)
- Xylella fastidiosa (strain Temecula1 / ATCC 700964): aat, Leucyl/phenylalanyl-tRNA--protein transferase (Q87DL5; by sequence model)
- Yersinia enterocolitica serotype O:8 / biotype 1B (strain NCTC 13174 / 8081): aat, Leucyl/phenylalanyl-tRNA--protein transferase (A1JMD2; by sequence model)
- Yersinia pestis: aat, Leucyl/phenylalanyl-tRNA--protein transferase (Q8ZGD2; by sequence model)
- Yersinia pestis (strain Pestoides F): aat, Leucyl/phenylalanyl-tRNA--protein transferase (A4TN37; by sequence model)
- Yersinia pestis bv. Antiqua (strain Angola): aat, Leucyl/phenylalanyl-tRNA--protein transferase (A9R4Y8; by sequence model)
- Yersinia pestis bv. Antiqua (strain Antiqua): aat, Leucyl/phenylalanyl-tRNA--protein transferase (Q1CA93; by sequence model)
- Yersinia pestis bv. Antiqua (strain Nepal516): aat, Leucyl/phenylalanyl-tRNA--protein transferase (Q1CGE3; by sequence model)
- Yersinia pseudotuberculosis serotype I (strain IP32953): aat, Leucyl/phenylalanyl-tRNA--protein transferase (Q66CK7; by sequence model)
- Yersinia pseudotuberculosis serotype IB (strain PB1/+): aat, Leucyl/phenylalanyl-tRNA--protein transferase (B2KA03; by sequence model)
- Yersinia pseudotuberculosis serotype O:1b (strain IP 31758): aat, Leucyl/phenylalanyl-tRNA--protein transferase (A7FJZ0; by sequence model)
- Yersinia pseudotuberculosis serotype O:3 (strain YPIII): aat, Leucyl/phenylalanyl-tRNA--protein transferase (B1JRF9; by sequence model)
- Zymomonas mobilis subsp. mobilis (strain ATCC 31821 / ZM4 / CP4): aat, Leucyl/phenylalanyl-tRNA--protein transferase (Q5NP09; by sequence model)

Literature: PMID:4587124, PMID:4909560, PMID:4894363
